Pathway figure: Pentose Phosphate Pathway Reactions in Photosynthesizing Cells
Paper: Pentose Phosphate Pathway Reactions in Photosynthesizing Cells. Thomas D. Sharkey. Cells. 2021 Jun;10(6):1547. PMC8234502, F1

Caption: Pentose phosphate pathways. The oxidative branch (top) and catabolic non-oxidative branch (middle) can be shown as one pathway releasing one CO2 molecule per glucose 6-phosphate consumed. At the bottom, the catabolic non-oxidative PPP, as found in the Calvin–Benson cycle, is shown. DHAP = dihydroxyacetone phosphate, E4P = erythrose 4-phosphate, F6P = fructose 6-phosphate, G6P = glucose 6-phosphate, GAP = glyceraldehyde 3-phosphate, PRPP = 5-O-phosphono- ribose 1-diphosphate, R5P = ribose 5-phosphate, Ru5P = ribulose 5-phosphate, RuBP = ribulose 1,5-bisphosphate, S7P = sedoheptulose 7-phosphate, SBP = sedoheptulose 1,7-bisphosphate, SBPase = sedoheptulose 1,7-bisphosphatase, and Xu5P = xylulose 5-phosphate.
